Drug group: Sodium sulfate
KEGG drug group DG00075

## Class
- Gastrointestinal agent
- DG01770  Laxative

## Members
- D01732  Anhydous sodium sulfate (JP19)
- D05877  Sodium sulfate (USP); Sodium sulfate hydrate (JP19)

## Comment
- ATC code: A06AD13 A12CA02
